a 2-(omega-methylsulfanyl)alkylmaleate (cpd43375) in ModelSEED biochemistry

Formed in:
- a 2-(omega-methylsulfanyl)alkylmalate <=> H2O + a 2-(omega-methylsulfanyl)alkylmaleate (rxn52999)
- a 3-(omega-methylsulfanyl)alkylmalate <=> H2O + a 2-(omega-methylsulfanyl)alkylmaleate (rxn53000)